# SOX11
Organism: Homo sapiens
Identifier: P35716
Protein name: Transcription factor SOX-11

Regulation collected from pathway and interaction resources:
AR (Androgen receptor) regulates transcription of SOX11 [HTRIdb; PMID 20610535]
CHD8 (ATP-dependent chromatin remodeler CHD8) represses transcription of SOX11 [SIGNOR; PMID 32839322]
hsa-miR-937-3p targets the mRNA of SOX11 [miRTarBase; PMID 35033084]

Intercellular roles and location: intracellular